Dimethylallyl diphosphate biosynthesis in Rhodococcus erythropolis (strain PR4 / NBRC 100887)

Class: Isoprenoid biosynthesis

Sub-pathway: dimethylallyl diphosphate from (2E)-4-hydroxy-3-methylbutenyl diphosphate
Step 1 of 1: 4-hydroxy-3-methylbut-2-enyl diphosphate reductase, gene ispH (RER_42340), UniProt C1A2V7, EC 1.17.7.4
  isopentenyl diphosphate + 2 oxidized [2Fe-2S]-[ferredoxin] + H2O = (2E)-4-hydroxy-3-methylbut-2-enyl diphosphate + 2 reduced [2Fe-2S]-[ferredoxin] + 2 H(+) [RHEA:24488]
  dimethylallyl diphosphate + 2 oxidized [2Fe-2S]-[ferredoxin] + H2O = (2E)-4-hydroxy-3-methylbut-2-enyl diphosphate + 2 reduced [2Fe-2S]-[ferredoxin] + 2 H(+) [RHEA:24825]
  Cofactors: [4Fe-4S] cluster
  Evidence for the pathway: by sequence model
